MNXR122757: RXN-9316.c

Reaction: tryptamine = harmalol
Not balanced or not checked.

The same reaction in each source database:
- MetaCyc RXN-9316: tryptamine => harmalol
- ModelSEED rxn25498 (RXN-9316.c): Tryptamine = Harmalol
